Left side:
- 3'-iodothyronamine [3'-iodothyronamine(1+)]: CHEBI:233339; formula C14H15INO2, charge 1; SMILES [NH3+]CCc1ccc(Oc2ccc(O)c(I)c2)cc1
- iodide: CHEBI:16382; formula I, charge -1; SMILES [I-]
- A [hydrogen acceptor]: CHEBI:13193; formula R, charge 0; SMILES *
- H(+) [hydron]: CHEBI:15378; formula H, charge 1; SMILES [H+]
Right side:
- 3,3'-diiodothyronamine [3,3'-diiodothyronamine(1+)]: CHEBI:233341; formula C14H14I2NO2, charge 1; SMILES [NH3+]CCc1ccc(Oc2ccc(O)c(I)c2)c(I)c1
- AH2 [hydrogen donor]: CHEBI:17499; formula H2R, charge 0; SMILES [H]*[H]
Reaction SMILES (left to right): [NH3+]CCC1=CC=C(OC2=CC(I)=C(O)C=C2)C=C1.[I-].*.[H+]>>[NH3+]CCC1=CC=C(OC2=CC(I)=C(O)C=C2)C(I)=C1.[H]*[H]
Status: approved, chemically balanced.

Enzymes curated in Swiss-Prot (10 proteins, 10 organisms):
- Homo sapiens (Human): DIO3, Thyroxine 5-deiodinase (P55073; physiological direction right-to-left; experimental; PMID:18339710)
- Aquarana catesbeiana (American bullfrog) (Rana catesbeiana): dio3, Thyroxine 5-deiodinase (P49898; physiological direction right-to-left; by similarity)
- Bos taurus (Bovine): DIO3, Thyroxine 5-deiodinase (Q5I3B1; physiological direction right-to-left; by similarity)
- Gallus gallus (Chicken): DIO3, Thyroxine 5-deiodinase (O42412; physiological direction right-to-left; by similarity)
- Mus musculus (Mouse): Dio3, Thyroxine 5-deiodinase (Q91ZI8; physiological direction right-to-left; by similarity)
- Ovis aries (Sheep): DIO3, Thyroxine 5-deiodinase (Q6DN07; physiological direction right-to-left; by similarity)
- Rattus norvegicus (Rat): Dio3, Thyroxine 5-deiodinase (P49897; physiological direction right-to-left; by similarity)
- Sparus aurata (Gilthead sea bream): dio3, Thyroxine 5-deiodinase (A7YD35; physiological direction right-to-left; by similarity)
- Sus scrofa (Pig): DIO3, Thyroxine 5-deiodinase (Q6QN11; physiological direction right-to-left; by similarity)
- Xenopus laevis (African clawed frog): dio3, Thyroxine 5-deiodinase (P49899; physiological direction right-to-left; by similarity)

Literature: PMID:18339710

These participants make up RHEA:83815: 3'-iodothyronamine + iodide + A + H(+) = 3,3'-diiodothyronamine + AH2
Cross-references: MetaCyc RXN-12048
